# hsa-miR-5693

Organism: Mus musculus
Source: miRTarBase
Content: experimentally tested microRNA to target interactions; genes are those of the organism named

Weak evidence from HITS-CLIP聽, PMID 24038734 (3):
Osbpl10, Fbxo6, Ang
